A compound

Properties
- Formula: C24H40O5
- Exact mass: 408.2876
- Mol weight: 408.57

Pathways
- Secondary bile acid biosynthesis (map00121)

Classification
- Lipids > ST  Sterol lipids > ST04 Bile acids and derivatives > ST0401 C24 bile acids, alcohols, and derivatives

The compound described above: alpha-Muricholate
KEGG compound C17647
Also called: alpha-Muricholic acid; 5beta-Cholanic acid-3alpha,6beta,7alpha-triol; 3alpha,6beta,7alpha-Trihydroxy-5beta-cholan-24-oic acid

Cross-references
- CAS: 2393-58-0
- PubChem: 96023991
- ChEBI: 134116 81243
- LIPIDMAPS: LMST04010066
- J-GLOBAL: J367.449E
